Organism: Synechococcus sp. (strain CC9902)

Sub-pathway: (S)-dihydroorotate from bicarbonate
Step 2 of 3: Aspartate carbamoyltransferase catalytic subunit, gene pyrB (Syncc9902_2051), UniProt Q3AUM3, EC 2.1.3.2
  carbamoyl phosphate + L-aspartate = N-carbamoyl-L-aspartate + phosphate + H(+) [RHEA:20013]
  Evidence for the pathway: by sequence model
Step 3 of 3: Dihydroorotase, gene pyrC (Syncc9902_0892), UniProt Q3AYG9, EC 3.5.2.3
  (S)-dihydroorotate + H2O = N-carbamoyl-L-aspartate + H(+) [RHEA:24296]
  Cofactors: Zn(2+)
  Function: Catalyzes the reversible cyclization of carbamoyl aspartate to dihydroorotate.
  Evidence for the pathway: by sequence model

Sub-pathway: UMP from orotate
Step 1 of 2: Orotate phosphoribosyltransferase, gene pyrE (Syncc9902_0260), UniProt Q3B095, EC 2.4.2.10
  orotidine 5'-phosphate + diphosphate = orotate + 5-phospho-alpha-D-ribose 1-diphosphate [RHEA:10380]
  Cofactors: Mg(2+)
  Evidence for the pathway: by sequence model
Step 2 of 2: Orotidine 5'-phosphate decarboxylase, gene pyrF (Syncc9902_0570), UniProt Q3AZD9, EC 4.1.1.23
  orotidine 5'-phosphate + H(+) = UMP + CO2 [RHEA:11596]
  Evidence for the pathway: by sequence model

Pathway: UMP biosynthesis via de novo pathway (pyrimidine metabolism) in Synechococcus sp. (strain CC9902).
